nitrate reduction III (dissimilatory) (MetaCyc pathway; reactions matched in BKMS-react)

1. formate + menaquinone = CO2 + menaquinol
   enzyme: formate dehydrogenase-N (EC 1.17.5.3) [Escherichia coli K-12 fdnG]
   note: natural substrates
   ids: MetaCyc FORMATEDEHYDROG-RXN; BRENDA BS402645
2. nitrate + menaquinol = nitrite + menaquinone + H2O
   enzyme: nitrate reductase (quinone) (EC 1.7.5.1) [Escherichia coli K-12 narG, narH, narI, narV, narY, narZ; Bacillus subtilis subsp. subtilis str. 168 narG, narH, narI]
   note: natural substrates
   ids: MetaCyc RXN-16471,RXN0-3501; BRENDA BS406128
Gene names in square brackets are Swiss-Prot proteins with that EC number.